MNXR202727: phospholipid:diacylglycerol acyltransferase

Reaction: a 1-acyl-sn-glycero-3-phospholipid (MNXM1133663) + a triacylglycerol (MNXM732992) = a 1,2-diacylglycerol (MNXM738568) + a glycerophospholipid (MNXM742070)
Mass and charge balanced.
EC numbers: 2.3.1.158 (phospholipid:diacylglycerol acyltransferase)

The same reaction in each source database:
- Rhea 77739: a glycerophospholipid + a 1,2-diacylglycerol = a 1-acyl-sn-glycero-3-phospholipid + a triacylglycerol
